Organism: Homo sapiens

Regulation collected from pathway and interaction resources:
ATM (Serine-protein kinase ATM) acts on [this gene product] [SPIKE; PMID 17525332]
Binding partners, no direction known: DPYSL2 [HINT, IntAct; PMID 33961781, 21900206]; DPYSL5 [HINT, HPRD; PMID 10956643, 33961781]; SH3GL3 [HPRD, SPIKE; PMID 16169070, 16713569]

Intercellular roles and location: intracellular

Target: DPYSL4
Identifier: O14531
Protein name: Dihydropyrimidinase-related protein 4